RICTOR (Homo sapiens): relations recorded in Comparative Toxicogenomics Database
This database curates links between chemicals and genes. Its gene-to-gene pairs are inferred by rule, often only because both genes are linked to the same chemical, so the cited papers may not show a direct effect.

RICTOR changes the state of AKT1 [PMID 9736715, 10570282, 10574698, 10949937, 11136732, 11313365 and 28 more]; PRKCA [PMID 15268862, 17141160, 18566587, 23000059].
RICTOR has its expression controlled by FBXW7 [PMID 25897075]; PIK3CA [PMID 20453058].
RICTOR has its state changed by AQP7 [PMID 11972053, 32406909]; AQP9 [PMID 11972053, 19341753, 32406909]; AS3MT [PMID 28537708, 32406909]; CTSL [PMID 23968587, 32406909]; GSTO1 [PMID 16930657, 32406909]; PNP [PMID 12928150, 19248796, 32406909]; SLCO1B1 [PMID 16479312, 32406909].
RICTOR is affected by 1,4-phenylenediamine [PMID 26784575]; CHIR 99021 [PMID 25897075]; FR900359 [PMID 37730182]; N-benzyloxycarbonyl-L-leucyl-L-leucyl-L-leucinal [PMID 25897075]; Rosiglitazone [PMID 20847119]; aflatoxin M1 [PMID 30928695]; all-trans-retinoic acid [PMID 21934132]; aristolochic acid A [PMID 33212167]; arsenite(3-) [PMID 32406909]; benzo[a]pyrene [PMID 19770486, 22316170]; benzo[a]pyrene diol epoxide I [PMID 19150397]; bisphenol A [PMID 33376534]; butanal [PMID 26079696]; caffeine [PMID 35688186]; cannabidiol [PMID 30096889]; cisplatin [PMID 27594783]; clorgyline [PMID 19691856]; coumestrol [PMID 19167446]; cycloheximide [PMID 25897075]; cyclosporin A [PMID 25562108]; deoxynivalenol [PMID 31863870]; entinostat [PMID 27188386]; hydrogen peroxide [PMID 23410634]; lithium chloride [PMID 25897075]; menadione [PMID 23410634].
RICTOR is affected by metformin [PMID 32589349]; methyl methanesulfonate [PMID 23649840]; nickel sulfate [PMID 22714537]; oxybenzone [PMID 36581016]; paracetamol [PMID 21420995]; pevonedistat [PMID 25897075]; pioglitazone [PMID 20847119, 32589349]; progesterone [PMID 23541542]; quercetin [PMID 35688186]; sirolimus [PMID 18776922]; sunitinib [PMID 31533062]; tert-butyl hydroperoxide [PMID 20847119, 23410634]; tetrathiomolybdate(2-) [PMID 37290678]; troglitazone [PMID 20847119]; urethane [PMID 28818685]; valproic acid [PMID 23179753, 25192806, 25979313, 27188386, 29154799, 29427782].
RICTOR is in a complex with FBXW7; G3BP1.